A human disease entry

Genes
* (ARVD1) TGFB3 (transforming growth factor beta 3)
* (ARVD2) RYR2 (ryanodine receptor 2)
* (ARVD5) TMEM43 (transmembrane protein 43)
* (ARVD8) DSP (desmoplakin)
* (ARVD9) PKP2 (plakophilin 2)
* (ARVD10) DSG2 (desmoglein 2)
* (ARVD11) DSC2 (desmocollin 2)
* (ARVD12) JUP (junction plakoglobin)
* (ARVD13) CTNNA3 (catenin alpha 3)
* (ARVD14) CDH2 (cadherin 2)

Pathways
* Calcium signaling pathway (hsa04020)
* Cytoskeleton in muscle cells (hsa04820)

Networks
* Calcium signaling (nt06528)
* Cytoskeleton in muscle cells (nt06539)
* Cornified envelope formation (nt06545)

The disease described above: Arrhythmogenic right ventricular cardiomyopathy
KEGG disease H00293
Category: Cardiovascular disease

Arrhythmogenic right ventricular cardiomyopathy (ARVC) is an inherited heart muscle disease that may result in arrhythmia, heart failure, and sudden death. The hallmark pathological findings are progressive myocyte loss and fibrofatty replacement, with a predilection for the right ventricle. A number of genetic studies have identified mutations in various components of the cardiac desmosome that have important roles in the pathogenesis of ARVC. Disruption of desmosomal function by defective proteins might lead to death of myocytes under mechanical stress. The myocardial injury may be accompanied by inflammation. Since regeneration of cardiac myocytes is limited, repair by fibrofatty replacement occurs. Several studies have implicated that desmosome dysfunction results in the delocalization and nuclear translocation of plakoglobin. As a result, competition between plakoglobin and beta-catenin will lead to the inhibition of Wnt/beta-catenin signaling, resulting in a shift from a myocyte fate towards an adipocyte fate of cells. The ryanodine receptor plays a crucial part in electromechanical coupling by control of release of calcium from the sarcoplasmic reticulum into the cytosol. Therefore, defects in this receptor could result in an imbalance of calcium homeostasis that might trigger cell death.

Disease pathway maps
* Arrhythmogenic right ventricular cardiomyopathy (hsa05412)

Classification
* Human diseases in ICD-11 classification > 11 Diseases of the circulatory system > Diseases of the myocardium or cardiac chambers > BC43  Cardiomyopathy
* Pathway-based classification of diseases > Signal transduction > nt06528  Calcium signaling
* Pathway-based classification of diseases > Cellular process > nt06539  Cytoskeleton in muscle cells
* Pathway-based classification of diseases > Cellular process > nt06545  Cornified envelope formation

Cross-references
* ICD-11: BC43.6
* MeSH: D019571
* OMIM: 107970 600996 604400 607450 609040 610193 610476 611528 615616 618920

References
* Thiene G et al. Arrhythmogenic right ventricular cardiomyopathy/dysplasia. Orphanet J Rare Dis 2:45 (2007) doi:10.1186/1750-1172-2-45
* van Tintelen JP et al. Molecular genetics of arrhythmogenic right ventricular cardiomyopathy: emerging horizon? Curr Opin Cardiol 22:185-92 (2007) doi:10.1097/HCO.0b013e3280d942c4
* Awad MM et al. Mechanisms of disease: molecular genetics of arrhythmogenic right ventricular dysplasia/cardiomyopathy. Nat Clin Pract Cardiovasc Med 5:258-67 (2008) doi:10.1038/ncpcardio1182
* Murray B. Arrhythmogenic Right Ventricular Dysplasia/Cardiomyopathy (ARVD/C): A Review of Molecular and Clinical Literature. J Genet Couns 21:494-504 (2012) doi:10.1007/s10897-012-9497-7
* Beffagna G et al. Regulatory mutations in transforming growth factor-beta3 gene cause arrhythmogenic right ventricular cardiomyopathy type 1. Cardiovasc Res 65:366-73 (2005) PMID:15639475 [ARVD1]
* Tiso N et al. Identification of mutations in the cardiac ryanodine receptor gene in families affected with arrhythmogenic right ventricular cardiomyopathy type 2 (ARVD2). Hum Mol Genet 10:189-94 (2001) PMID:11159936 [ARVD2]
* Merner ND et al. Arrhythmogenic right ventricular cardiomyopathy type 5 is a fully penetrant, lethal arrhythmic disorder caused by a missense mutation in the TMEM43 gene. Am J Hum Genet 82:809-21 (2008) PMID:18313022 [ARVD5]
* Rampazzo A et al. Mutation in human desmoplakin domain binding to plakoglobin causes a dominant form of arrhythmogenic right ventricular cardiomyopathy. Am J Hum Genet 71:1200-6 (2002) PMID:12373648 [ARVD8]
* Gerull B et al. Mutations in the desmosomal protein plakophilin-2 are common in arrhythmogenic right ventricular cardiomyopathy. Nat Genet 36:1162-4 (2004) PMID:15489853 [ARVD9]
* Pilichou K et al. Mutations in desmoglein-2 gene are associated with arrhythmogenic right ventricular cardiomyopathy. Circulation 113:1171-9 (2006) PMID:16505173 [ARVD10]
* Syrris P et al. Arrhythmogenic right ventricular dysplasia/cardiomyopathy associated with mutations in the desmosomal gene desmocollin-2. Am J Hum Genet 79:978-84 (2006) PMID:17033975 [ARVD11]
* Asimaki A et al. A novel dominant mutation in plakoglobin causes arrhythmogenic right ventricular cardiomyopathy. Am J Hum Genet 81:964-73 (2007) PMID:17924338 [ARVD12]
* van Hengel J et al. Mutations in the area composita protein alphaT-catenin are associated with arrhythmogenic right ventricular cardiomyopathy. Eur Heart J 34:201-10 (2013) PMID:23136403 [ARVD13]
* Mayosi BM et al. Identification of Cadherin 2 (CDH2) Mutations in Arrhythmogenic Right Ventricular Cardiomyopathy. Circ Cardiovasc Genet 10:e001605 (2017) PMID:28280076 [ARVD14]
